Regulon: IdnR regulon
Organism: Citrobacter koseri ATCC BAA-895
Source: RegPrecise 3
Regulator type: Transcription factor
Regulation mode: activator (repressor)
Size: 3 genes in 1 operons
Method: comparative genomics reconstruction; positions are relative to the first gene's start codon
Biological process: Idonate utilization
Effector: L-idonate; 5-dehydro-D-gluconate
Regulator family: LacI
Regulator locus tag: CKO_02791
Regulog: IdnR - Enterobacteriales

Regulated operons:
- idnO-CKO_02792-idnR. Site: TACAGTTACGCGTAACAGCT at -39 (score 5.3). Genes: idnO (CKO_02793): 5-keto-D-gluconate 5-reductase (EC 1.1.1.69); CKO_02792: 2-ketogluconate transporter; idnR (CKO_02791): Positive regulator of L-idonate catabolism.
